OptFlux repository model iTO977: Transport, Mitochondrial
Organism: Saccharomyces cerevisiae S288C
5 reactions and 4 genes.

reaction | equation | compartment | EC | gene rule | PMID
RIM2: UTP/UMP antiport | UTP_C9H15N2O15P3 [cytoplasm] + UMP_C9H13N2O9P [mitochondrion] → UMP_C9H13N2O9P [cytoplasm] + 2 H(+) [mitochondrion] + UTP_C9H15N2O15P3 [mitochondrion] | several | - | RIM2 | -
r373: D-lactate/pyruvate antiport, mitochondrial | pyruvate_C3H4O3 [mitochondrion] + D-lactate_C3H6O3 [cytoplasm] ⇌ pyruvate_C3H4O3 [cytoplasm] + D-lactate_C3H6O3 [mitochondrion] | several | - | - | -
r_1112: AKG transporter, mitochonrial | 2-oxoglutarate_C5H6O5 [cytoplasm] + citrate_C6H8O7 [mitochondrion] ⇌ citrate_C6H8O7 [cytoplasm] + 2-oxoglutarate_C5H6O5 [mitochondrion] | several | - | YHM2 | -
r337: CoA transporter (mitochondrial) | coenzyme A_C21H36N7O16P3S [cytoplasm] ⇌ coenzyme A_C21H36N7O16P3S [mitochondrion] | several | - | LEU5 | -
GGC1: GTP/GDP translocase, mitochondrial (electroneutral) | GDP_C10H15N5O11P2 [mitochondrion] + GTP_C10H16N5O14P3 [cytoplasm] → GDP_C10H15N5O11P2 [cytoplasm] + GTP_C10H16N5O14P3 [mitochondrion] + H(+) [mitochondrion] | several | - | GGC1 | -

Genes: RIM2, YHM2, LEU5, GGC1